Pathway figure: The complexity of signalling with simple sphingolipids
Paper: The complex life of simple sphingolipids. Anthony H. Futerman, et al. EMBO Rep. 2004 Aug;5(8):777-782. PMC1299119, Figure 2

Caption: The complexity of signalling with simple sphingolipids. In lipid signalling pathways, an input activates (either directly or indirectly) an enzyme that generates a lipid product, which results in an output signal as shown in the insert on the left of the figure. In the main panel of the figure, individual inputs (indicated by positive numbers when affecting a pathway that leads to ceramide and by negative numbers when affecting a pathway that leads away from ceramide) are shown in grey, the enzymes they affect are in blue, the lipids generated in black, and the outputs in red. Note the large diversity of inputs and the relationships between the different lipids generated as illustrated in the insert on the right, which shows what might happen if both the substrate and product are signalling lipids. This could give rise to diametrically opposed outputs, as indicated by the arrows connecting output 1 and 2. Note also that a number of other pathways, and other signalling sphingolipids, are not shown. Moreover, one input may regulate more than one enzyme, and a particular cell may receive more than one input at a time. Therefore, cell responses would be best described by the integration of responses to these (and other) pathways, which provides significant flexibility (but also complexity). The challenge in this field is to superimpose on so as to explain how the signalling events in are regulated, modulated and affected by the subcellular localizations at which they occur, and how this is regulated temporally. Lipids are shown using the same simplified structures as in . Cer kin, ceramide kinase; Cer syn, ceramide synthase; Cer1PPase, ceramide-1-phosphate phosphatase; cPLA2, phospholipase A2; EDG receptors, endothelial differentiation gene receptors; SM, sphingomyelin; SM syn, SM synthase; SMase, sphingomyelinase (of which both neutral and acid act as signalling enzymes); S1PK, sphingosine kinase; S1PPase, sphingosine-1-phosphate phosphatase; PP1, protein phosphatase 1; PP2A, protein phosphatase 2A; cerase, ceramidase.
